Ligand: compound 27 [PMID: 36449304]
Type: synthetic organic

Targets:
1. CTP synthase 1 [Ctps1] (inhibitor, inhibition; pIC50 7.6; mouse; PMID 36449304)
2. CTP synthase 1 [CTPS1] (inhibitor, inhibition; pIC50 7.5; human; PMID 36449304)
3. CTP synthase 1 [Ctps1] (inhibitor, inhibition; pIC50 7.6; rat; PMID 36449304)
4. CTP synthase 2 [Ctps2] (inhibitor, inhibition; pIC50 7.5; mouse; PMID 36449304)
5. CTP synthase 2 [Ctps2] (inhibitor, inhibition; pIC50 7.6; rat; PMID 36449304)
6. CTP synthase 2 [CTPS2] (inhibitor, inhibition; pIC50 7.7; human; PMID 36449304)